Ovarian Biomechanics: From Health to Disease
Ovarian Biomechanics: From Health to Disease. Chenchen Sun, et al. Front Oncol. 2021;11:744257. PMC8776636, F2

The biomechanical mechanism of ovarian cell canceration and metastasis. (A) Focal adhesion signals, Rho/Rock activity, KRAS, nonmuscle myosin II (Myo-II), histone acetyltransferase (HBO1) could reduce cell elasticity through signal transduction, thereby increasing the risk of metastasis; Under high shear environment, the epithelial-mesenchymal transformation and tumor stem cell markers are significantly expressed. (B, C) The abnormal activation of the PI3K/Akt pathway significantly increases the malignancy of cells. While in hematogenous metastasis, high shear stress destroyed circulating tumor cells and prevented cancer metastasis; Local adhesion formation, myosin light chain phosphorylation, enhanced cell traction, and cellular pseudopodia produced by extracellular matrix tissue increase substrate stiffness, gradually stretch and elong the cells, thereby making ovarian cancer cells have a high risk of metastasis. (D) Proliferation of ovarian cancer cells will produce tension stress and compressive stress on the cells around the developing mass and the increase of these two stress will further increase the invasion ability of tumor cells. EMT, epithelial-mesenchymal transformation.

Text mining of the figure suggests these Mus musculus genes: Rho, Kras, Loca1
